arsenite oxidase (EC 1.20.9.1): catalytic mechanism

Arsenite oxidase oxidises arsenite (As(III)O33-)to the less toxic arsenate (As(V)O43-). The electrons produced are transferred towards the soluble periplasmic electron carriers cytochrome c and/or amicyanin. Arsenite oxidase is a heterodimeric enzyme containing a large and a small subunit. The large catalytic subunit harbours the molybdopterin cofactor (comprising two molybdopterin guanosine dinucleotide cofactors bound to molybdenum), and a [3Fe-4S] cluster; the small subunit belongs to the structural class of the Rieske proteins and contains a Rieske-type [2Fe-2S] clusters.
Reference protein: Arsenite oxidase subunit AioA, aioA (Q7SIF4) of Alcaligenes faecalis; Arsenite oxidase subunit AioB, aioB (Q7SIF3) of Alcaligenes faecalis
Reaction: water (CHEBI:15377) + arsenite(1-) (CHEBI:29242) + 2 copper(2+) (CHEBI:29036) => arsenate(2-) (CHEBI:48597) + 3 hydron (CHEBI:15378) + 2 copper(1+) (CHEBI:49552)

Mechanism proposal 1 (rating 3 of 3): The arsenic of the arsenite substrate attacks one of the molybdenum coordinating oxo groups, resulting in a Mo(VI) to Mo(IV) reduction. The oxo group forms a second bond to the arsenic, forming the product arsenate and resulting in the loss of the oxo group from the molybdenum complex and the remaining oxo group binding in a much stronger interaction. An unidentified base activates water to attack the Mo(IV), forming a hydroxide group in place of the lost oxo group in a nucleophilic addition to the Mo(IV). A second unidentified base deprotonates the Mo-bound hydroxide, reforming the oxo group. This results in a single electron transfer through the pterin portion of the cofactor, main chain carbonyl of Ser238, thiolate of Cys24, an iron-sulfur cluster, the peptide bond of Ser99-Ser98, His62B, a second iron-sulfur complex and His81B and finally yields the electron to a bound azurin and resulting in Mo(V). A second single electron is transferred from Mo(V) via the same route regenerating the enzyme's Mo(VI) oxidation state.
Step 1. Arsenic of the arsenite substrate attacks one of the molybdenum coordinating oxo groups, resulting in a Mo(VI) to Mo(IV) reduction.
Step 2. The attacking oxo group forms a second bond to the arsenic, forming the product arsenate and resulting in the loss of the oxo group from the molybdenum complex and the remaining oxo group binding in a much stronger interaction.
Step 3. An unidentified base (shown as water for simplicity) activates water to attack the Mo(IV), forming a hydroxide group in place of the lost oxo group in a nucleophilic addition to the Mo(IV).
Step 4. A second unidentified base (shown as water) deprotonates the Mo-bound hydroxide, reforming the oxo group. This results in a single electron transfer through the pterin portion of the cofactor, main chain carbonyl of Ser238, thiolate of Cys24, an iron-sulfur cluster, the peptide bond of Ser99-Ser98, His62B, a second iron-sulfur complex and His81B and finally yields the electron to a bound azurin and resulting in Mo(V).
Step 5. The second single electron is transferred from Mo(V) through the pterin portion of the cofactor, main chain carbonyl of Ser238, thiolate of Cys24, an iron-sulfur cluster, the peptide bond of Ser99-Ser98, His62B, a second iron-sulfur complex and His81B and finally yields the electron to a bound azurin. This regenerates the enzyme's Mo(VI) oxidation state.
Chemical components: bimolecular nucleophilic addition, native state of cofactor regenerated, overall product formed, unimolecular elimination by the conjugate base, decoordination from a metal ion, intermediate collapse, electron transfer, cofactor used, electron relay, coordination to a metal ion, overall reactant used, intermediate formation, proton transfer
References: Crystal Structure of the 100 kDa Arsenite Oxidase from Alcaligenes faecalis in Two Crystal Forms at 1.64 Å and 2.03 Å (PMID:11250197); The Active Site of Arsenite Oxidase fromAlcaligenesfaecalis (PMID:12236735); Electrochemical Studies of Arsenite Oxidase: An Unusual Example of a Highly Cooperative Two-Electron Molybdenum Center† (PMID:14769044); The active site structure and catalytic mechanism of arsenite oxidase. (PMID:28496149)

Catalytic residues:
- Ser100 (Ser99 in PDB 1g8k chain E, CATH 3.30.200.200), main-N: hydrogen bond donor, single electron acceptor, single electron donor, single electron relay
- His104 (His62 in PDB 1g8k chain F, CATH 2.102.10.10): hydrogen bond donor, metal ligand, single electron acceptor, single electron donor, single electron relay
- Ser239 (Ser238 in PDB 1g8k chain E, CATH 3.40.228.10), main-C: hydrogen bond acceptor, single electron acceptor, single electron donor, single electron relay
- Cys25 (Cys24 in PDB 1g8k chain E, CATH 3.30.200.200): metal ligand, single electron acceptor, single electron donor, single electron relay
- Ser99 (Ser98 in PDB 1g8k chain E, CATH 3.30.200.200), main-C: hydrogen bond acceptor, single electron acceptor, single electron donor, single electron relay
- His123 (His81 in PDB 1g8k chain F, CATH 2.102.10.10): metal ligand, single electron acceptor, single electron donor, single electron relay
